Relations of Homo sapiens AMOT in PhosphoSitePlus, through Pathway Commons

AMOT has its phosphorylation controlled by LATS1 [PMID 24101513, 24106267, 24225952, 28464980, 29317530]; LATS2 [PMID 24101513, 24106267, 24225952, 28464980, 29317530]; PRKCI [PMID 27321186].